Pathway: lipoprotein biosynthesis (N-acyl transfer)
Organism: Shigella flexneri

Class: Protein modification

Member: Apolipoprotein N-acyltransferase, gene lnt (SF0625), UniProt Q820C8, EC 2.3.1.269
  N-terminal S-1,2-diacyl-sn-glyceryl-L-cysteinyl-[lipoprotein] + a glycerophospholipid = N-acyl-S-1,2-diacyl-sn-glyceryl-L-cysteinyl-[lipoprotein] + a 2-acyl-sn-glycero-3-phospholipid + H(+) [RHEA:48228]
  Location: Cell inner membrane; Multi-pass membrane protein
  Function: Catalyzes the phospholipid dependent N-acylation of the N-terminal cysteine of apolipoprotein, the last step in lipoprotein maturation.
  Evidence for the pathway: by sequence model
